Predicted metabolic pathway from [1-13C]acetic acid to [13C]dihydroceramide (2-hydroxypalmitoyl-sphinganine) in the biosynthesis of [13C]dihydroceramide by acetic acid bacteria
Preparation of 13C-labeled ceramide by acetic acid bacteria and its incorporation in mice. Hiroyuki Fukami, et al. J Lipid Res. 2010 Nov;51(11):3389-3395. PMC2952581, F1

Predicted metabolic pathway from [1-13C]acetic acid to [13C]dihydroceramide (2-hydroxypalmitoyl-sphinganine) in the biosynthesis of [13C]dihydroceramide by acetic acid bacteria. Acetic acid bacteria accumulate highly pure dihydroceramide as the main sphingolipid compound.
